Category: Mitochondrial translation release factor family
Organism: Homo sapiens
Source: HGNC, mainclass

Members (4):
- MRPL58, MTRF1, MTRF1L, MTRFR